Automatic matches of the figure's words to Homo sapiens gene names (unchecked): CAD, DHODH, UMPS, CMPK2, CTPS2

Caption: De Novo Pyrimidine Biosynthetic Pathway Diagram. The diagram is accompanied by a text description above it and a key to the left of it
Paper: A Primer for the Rat Genome Database (RGD). Stanley J. F. Laulederkind, et al. Methods Mol Biol. 2018;1757:163-209. PMC6487669, F16
Pathway figure: De Novo Pyrimidine Biosynthetic Pathway Diagram
